MNXR205888: reaction in the MetaNetX namespace

Reaction: 2-Azaniumylethyl (2-hydroxy-3-octadec-9-enoyloxypropyl) phosphate (MNXM1373245) + cholesterol ester (MNXM1564118) = cholesterol (MNXM726122) + 1,2-distearoylphosphatidylethanolamine (MNXM733922)
Not balanced or not checked.

The same reaction in each source database:
- VMH LCAT12e: cholesterol + phosphatidylethanolamine => cholesterol ester + 1-Oleoylglycerophosphoethanolamine (Delta 9)
